carbapenem biosynthesis protein, putative proline dehydrogenase
KEGG ortholog K18318
Symbol: cpmD, carD
EC: 1.5.-.-

Reactions catalysed
- L-Proline + FAD <=> (S)-1-Pyrroline-5-carboxylate + FADH2 (R10507)

Pathways
- Carbapenem biosynthesis (map00332)
- Metabolic pathways (map01100)
- Biosynthesis of secondary metabolites (map01110)
- Quorum sensing (map02024)
